The PI3K/Akt/mTOR pathway
Oral mTOR Inhibitor Everolimus in Patients With Gemcitabine-Refractory Metastatic Pancreatic Cancer. Brian M. Wolpin, et al. J Clin Oncol. 2009 Jan 10;27(2):193-198. PMC2645085, F2

Schematic representation of the PI3K/Akt/mTOR pathway. Binding of insulin or IGF to transmembrane receptors leads to activation mTOR via PI3K and Akt. Activation of mTOR promotes protein synthesis, cell growth, and cytoskeletal modeling, important factors stimulating malignant progression and spread. A possible mechanism of tumor cell resistance to mTOR inhibition in some tumor types may be the abrogation of negative feedback on the PI3K/Akt/mTOR pathway by S6K1, a target protein of mTOR. IGF, insulin-like growth factor; IRS, insulin receptor substrate; PI3K, phosphatidylinositol 3-kinase; Akt, also known as protein kinase B; mTOR, mammalian target of rapamycin; S6K1, ribosomal S6 kinase 1; 4EBP1, eukaryotic translation initiation factor 4E binding protein.

Candidate Homo sapiens genes, from OCR of the figure and alias matching: PIK3CB, PIK3CA, PIK3CD, PIK3R6, PIK3R5, IRS4, IRS2, AKT1, PIK3R4, EIF4EBP1, AKT2, MTOR, AKT3, IRS1, RPS6KB1, PIK3CG, PIK3R3
